EC 1.3.3.5: bilirubin oxidase

Class: Oxidoreductases (EC 1.-.-.-) > Acting on the CH-CH group of donors (EC 1.3.-.-) > With oxygen as acceptor (EC 1.3.3.-)
Reaction catalysed:
- 2 (4Z,15Z)-bilirubin IXalpha + O2 = 2 biliverdin IXalpha + 2 H2O
Rhea reactions: 2 (4Z,15Z)-bilirubin IXalpha + O2 = 2 biliverdin IXalpha + 2 H2O (RHEA:20980)
Cofactors recorded on its proteins: Cu cation (1), Cu(2+) (1)

Swiss-Prot proteins (2 in 2 organisms):
- Albifimbria verrucaria (Myrothecium leaf spot and pod blight fungus) (Myrothecium verrucaria): Q12737
- Bacillus subtilis (strain 168): cotA (P07788)
